EC 6.2.1.10: acid--CoA ligase (GDP-forming)

Other names: acyl-CoA synthetase (GDP-forming)
Class: Ligases (EC 6.-.-.-) > Forming carbon-sulfur bonds (EC 6.2.-.-) > Acid--thiol ligases (EC 6.2.1.-)
Reaction catalysed:
- a carboxylate + GTP + CoA = an acyl-CoA + GDP + phosphate
Rhea reactions: a carboxylate + GTP + CoA = an acyl-CoA + GDP + phosphate (RHEA:10968)
